Jasmonate Signaling Pathway Modulates Plant Defense, Growth, and Their Trade-Offs
Jasmonate Signaling Pathway Modulates Plant Defense, Growth, and Their Trade-Offs. Cong Li, et al. Int J Mol Sci. 2022 Apr;23(7):3945. PMC8999811, F4

Multi-functional role of jasmonic acid (JA) interaction module in stress. (A) JA-ET-SA network modulates the defense against pathogens in Arabidopsis. JA and ET synergistically regulate the defense against necrotrophic pathogens. BIG gene positively/negatively regulates MYC2/ERF1 and coordinates the defense of plants against pathogens and insects. NACs transcription factors in the JA pathway and SA pathway antagonize the regulation of stomatal dynamics and defense response against P. syringae. (B) JA defense against herbivorous insects through physical (blue) and chemical (orange) means. JA promotes the accumulation of GS (defense against Spodoptera littoralis/Spider mite), ROS/H2O2 (defense against brown planthopper), TrypPI/POD/PPO (defense against Cnaphalocrocis medinalis), and PIs/PPO (defense against Thrips/Helicoverpa armigera), as well as the initiation of trichomes to defend against a variety of herbivorous insects. (C) JA-BR-ABA crosstalk-regulated defense response to viruses. JA and BR synergistically defend against RSV through MYC2/BZR1. ABA antagonistically regulates the defense response to RBSDV by inhibiting the production of ROS and the synthesis of JA. Arrows: Activations; Bar-headed arrows: Repressions. JA and ET are two crucial plant hormones that co-operate to activate defenses against necrotrophic pathogens, whereas the SA pathway triggers defenses against biotrophic and hemi-biotrophic pathogens.

Automatic matches of the figure's words to Homo sapiens gene names (unchecked): LOX, AN, TDP1, CPD, BIN2
